Increase, Cytotoxicity (epithelial cells) leads to Secondary genotoxicity
Key event relationship 2664, AOP-Wiki
Upstream event: Increase, Cytotoxicity (epithelial cells)
Downstream event: Secondary genotoxicity

Part of:
- Interaction with lung resident cell membrane components leads to lung cancer (AOP 451)